Methionine and cysteine metabolism in an organism that the file does not name
Subsystem of Published model iRS605_fixed, a genome-scale metabolic model of an organism that the file does not name. It holds 1 reaction.
The model file names no subsystems; reactions are grouped by the subsystem or pathway that their identifiers have in BiGG, VMH, KEGG or MetaCyc, so a group may be only a fragment of its pathway.

- 5-Methyltetrahydropteroyltri-L-glutamate + L-Homocysteine → L-Methionine + Tetrahydropteroyltri-L-glutamate in the cytosol. 5-methyltetrahydropteroyltriglutamate-homocysteine S-methyltransferase, no gene assigned.